Operon: yhgD to yhgE operon
Species: Bacillus subtilis 168
Database: SubtiWiki

Genes in order:
1. yhgD (BSU_10150): unknown
2. yhgE (BSU_10160): unknown
